Pathway figure: Schematic diagram depicts the possible mechanism for the anti-inflammatory effect of TNS
Paper: Tou Nong San Attenuates Inflammation in TNBS-IBD Model by Inhibiting NF-κB Signaling Pathway. Zhipeng Hu, et al. Evid Based Complement Alternat Med. 2018;2018:6929307. PMC6036830, Figure 9
Automatic matches of the figure's words to Homo sapiens gene names (unchecked): IKBKB, CHUK, FOSB, FOSL2, FOSL1, FOS, JUND, IKBKG, JUN, JUNB, TNS1

Caption: Schematic diagram depicts the possible mechanism for the anti-inflammatory effect of TNS. There are two transcription factors that regulate the transcription of inflammatory cytokines: AP-1 and NF-κB. TNS inhibits the phosphorylation of IKK and thus inhibits the degradation of IκB. Then the activation and translocation of p65 are inhibited by IκB. Eventually the transcription of target genes is reduced.
